# Cxcl1
Organism: Mus musculus
Protein name: Growth-regulated alpha protein

Receptors in cell-cell communication lists:
- Cxcr1 (C-X-C chemokine receptor type 1): listed by Baccin 2020, Cain 2020, CellChatDB v2, CellTalkDB, LIANA mouse consensus, NicheNet v1, OmniPath ligrecextra, Yuzwa 2016; CXCL signalling; secreted signaling; KEGG: mmu04060; stimulation; Chemokine; secreted ligand; curators' verdict: not expressed; PMID 15133028, 8702798, 9260277, 10188995, 24218476, 8550564, 12628493, 38309677, 1379593, 8940121, 23904157, 16189514, 12964882, 10216072, 22633458, 7592830, 12549928, 10699158, 8662882, 28389721, 9126332, 9195914
- Cxcr2 (C-X-C chemokine receptor type 2): listed by Baccin 2020, Cain 2020, CellChatDB v2, CellTalkDB, LIANA mouse consensus, NicheNet v1, OmniPath ligrecextra, Yuzwa 2016; CXCL signalling; secreted signaling; KEGG: mmu04060; stimulation; Chemokine; secreted ligand; curators' verdict: correct; PMID 8702798, 9260277, 10188995, 24218476, 8550564, 12628493, 38309677, 1379593, 8940121, 23904157, 16189514, 12964882, 10216072, 22633458, 7592830, 12549928, 10699158, 8662882, 28389721, 9126332, 9195914
- Ackr1 (Atypical chemokine receptor 1): listed by Baccin 2020, Cain 2020, CellChatDB v2, CellTalkDB, Yuzwa 2016; CXCL signalling; secreted signaling; KEGG: mmu04060; Chemokine; secreted ligand; curators' verdict: scavenger; PMID 12734373, 28553950
- Xcr1 (Chemokine XC receptor 1): listed by Baccin 2020, LIANA mouse consensus, NicheNet v1, OmniPath ligrecextra; stimulation; Chemokine; secreted ligand; curators' verdict: not expressed; PMID 10518929, 10679309
- Adra2a (Alpha-2A adrenergic receptor): listed by LIANA mouse consensus, NicheNet v1, OmniPath ligrecextra; predicted; PMID 32196115
- Mtnr1a (Melatonin receptor type 1A): listed by LIANA mouse consensus, NicheNet v1, OmniPath ligrecextra; predicted; PMID 32196115
- Grm7 (Metabotropic glutamate receptor 7): listed by LIANA mouse consensus, NicheNet v1; predicted
- A0A0R4J0J4: listed by OmniPath ligrecextra; stimulation; PMID 12734373, 29637711, 8132497, 30446388, 22633458, 7592830, 24625696, 10699158, 26740381, 9195930, 13679391
- Ackr3 (Atypical chemokine receptor 3): listed by NicheNet v1; predicted
- Adora1 (Adenosine receptor A1): listed by NicheNet v1; predicted
- Adora3 (Adenosine receptor A3): listed by NicheNet v1; predicted
- Adra2b (Alpha-2B adrenergic receptor): listed by NicheNet v1; predicted
- Adra2c (Alpha-2C adrenergic receptor): listed by NicheNet v1; predicted
- Agtr2 (Type-2 angiotensin II receptor): listed by NicheNet v1; predicted
- Aplnr (Apelin receptor): listed by NicheNet v1; predicted
- Bdkrb1 (B1 bradykinin receptor): listed by NicheNet v1; predicted
- Bdkrb2 (B2 bradykinin receptor): listed by NicheNet v1; predicted
- C3ar1 (C3a anaphylatoxin chemotactic receptor): listed by NicheNet v1; predicted
- C5ar1 (C5a anaphylatoxin chemotactic receptor 1): listed by NicheNet v1; predicted
- Casr (Extracellular calcium-sensing receptor): listed by NicheNet v1; predicted
- Ccr1 (C-C chemokine receptor type 1): listed by NicheNet v1; predicted
- Ccr10 (C-C chemokine receptor type 10): listed by NicheNet v1; predicted
- Ccr2 (C-C chemokine receptor type 2): listed by NicheNet v1; predicted
- Ccr3 (Probable C-C chemokine receptor type 3): listed by NicheNet v1; predicted
- Ccr4 (C-C chemokine receptor type 4): listed by NicheNet v1; predicted
- Ccr5 (C-C chemokine receptor type 5): listed by NicheNet v1; predicted
- Ccr6 (C-C chemokine receptor type 6): listed by NicheNet v1; predicted
- Ccr7 (C-C chemokine receptor type 7): listed by NicheNet v1; predicted
- Ccr8 (C-C chemokine receptor type 8): listed by NicheNet v1; predicted
- Ccr9 (C-C chemokine receptor type 9): listed by NicheNet v1; predicted
- Chrm2 (Muscarinic acetylcholine receptor M2): listed by NicheNet v1; predicted
- Chrm4 (Muscarinic acetylcholine receptor M4): listed by NicheNet v1; predicted
- Cnr1 (Cannabinoid receptor 1): listed by NicheNet v1; predicted
- Cnr2 (Cannabinoid receptor 2): listed by NicheNet v1; predicted
- Cxcr3 (C-X-C chemokine receptor type 3): listed by NicheNet v1; predicted
- Cxcr4 (C-X-C chemokine receptor type 4): listed by NicheNet v1; predicted
- Cxcr5 (C-X-C chemokine receptor type 5): listed by NicheNet v1; predicted
- Cxcr6 (C-X-C chemokine receptor type 6): listed by NicheNet v1; predicted
- Dpp4 (Dipeptidyl peptidase 4): listed by LIANA mouse consensus
- Drd2 (Dopamine receptor D2): listed by NicheNet v1; predicted
- Drd3 (Dopamine receptor D3): listed by NicheNet v1; predicted
- Drd4 (Dopamine receptor D4): listed by NicheNet v1; predicted
- Fpr1 (N-formyl peptide receptor 1): listed by NicheNet v1; predicted
- Fpr2 (Formyl peptide receptor 2): listed by NicheNet v1; predicted
- G5E8D5: listed by OmniPath ligrecextra; PMID 32196115
- Gabbr1 (Gamma-aminobutyric acid type B receptor subunit 1): listed by NicheNet v1; predicted
- Gabbr2 (Gamma-aminobutyric acid type B receptor subunit 2): listed by NicheNet v1; predicted
- Galr1 (Galanin receptor type 1): listed by NicheNet v1; predicted
- Galr2 (Galanin receptor type 2): listed by NicheNet v1; predicted
- Galr3 (Galanin receptor type 3): listed by NicheNet v1; predicted
- Gper1 (G protein-coupled estrogen receptor 1): listed by NicheNet v1; predicted
- Gpr17 (Uracil nucleotide/cysteinyl leukotriene receptor): listed by NicheNet v1; predicted
- Gpr18 (N-arachidonyl glycine receptor): listed by NicheNet v1; predicted
- Gpr55 (G protein-coupled receptor 55): listed by NicheNet v1; predicted
- Grm2 (Metabotropic glutamate receptor 2): listed by NicheNet v1; predicted
- Grm3 (Metabotropic glutamate receptor 3): listed by NicheNet v1; predicted
- Grm4 (Metabotropic glutamate receptor 4): listed by NicheNet v1; predicted
- Grm6 (Metabotropic glutamate receptor 6): listed by NicheNet v1; predicted
- Grm8 (Metabotropic glutamate receptor 8): listed by NicheNet v1; predicted
- Hcar1 (Hydroxycarboxylic acid receptor 1): listed by NicheNet v1; predicted
- Hcar2 (Hydroxycarboxylic acid receptor 2): listed by NicheNet v1; predicted
- Hrh3 (Histamine H3 receptor): listed by NicheNet v1; predicted
- Hrh4 (Histamine H4 receptor): listed by NicheNet v1; predicted
- Htr1a (5-hydroxytryptamine receptor 1A): listed by NicheNet v1; predicted
- Htr1b (5-hydroxytryptamine receptor 1B): listed by NicheNet v1; predicted
- Htr1d (5-hydroxytryptamine receptor 1D): listed by NicheNet v1; predicted
- Htr1f (5-hydroxytryptamine receptor 1F): listed by NicheNet v1; predicted
- Htr5a (5-hydroxytryptamine receptor 5A): listed by NicheNet v1; predicted
- Lpar1 (Lysophosphatidic acid receptor 1): listed by NicheNet v1; predicted
- Lpar2 (Lysophosphatidic acid receptor 2): listed by NicheNet v1; predicted
- Lpar3 (Lysophosphatidic acid receptor 3): listed by NicheNet v1; predicted
- Lpar5 (Lysophosphatidic acid receptor 5): listed by NicheNet v1; predicted
- Mchr1 (Melanin-concentrating hormone receptor 1): listed by NicheNet v1; predicted
- Mtnr1b (Melatonin receptor type 1B): listed by NicheNet v1; predicted
- Nmur1 (Neuromedin-U receptor 1): listed by NicheNet v1; predicted
- Nmur2 (Neuromedin-U receptor 2): listed by NicheNet v1; predicted
- Npbwr1 (Neuropeptides B/W receptor type 1): listed by NicheNet v1; predicted
- Npy1r (Neuropeptide Y receptor type 1): listed by NicheNet v1; predicted
- Npy2r (Neuropeptide Y receptor type 2): listed by NicheNet v1; predicted
- Npy4r (Neuropeptide Y receptor type 4): listed by NicheNet v1; predicted
- Npy5r (Neuropeptide Y receptor type 5): listed by NicheNet v1; predicted
- Oprd1 (Delta-type opioid receptor): listed by NicheNet v1; predicted
- Oprk1 (Kappa-type opioid receptor): listed by NicheNet v1; predicted
- Oprl1 (Nociceptin receptor): listed by NicheNet v1; predicted
- Oprm1 (Mu-type opioid receptor): listed by NicheNet v1; predicted
- Oxgr1 (2-oxoglutarate receptor 1): listed by NicheNet v1; predicted
- P2ry12 (P2Y purinoceptor 12): listed by NicheNet v1; predicted
- P2ry13 (P2Y purinoceptor 13): listed by NicheNet v1; predicted
- P2ry14 (P2Y purinoceptor 14): listed by NicheNet v1; predicted
- P2ry4 (P2Y purinoceptor 4): listed by NicheNet v1; predicted
- Ptgdr2 (Prostaglandin D2 receptor 2): listed by NicheNet v1; predicted
- Ptger3 (Prostaglandin E2 receptor EP3 subtype): listed by NicheNet v1; predicted
- Rxfp3 (Relaxin-3 receptor 1): listed by NicheNet v1; predicted
- Rxfp4 (Relaxin-3 receptor 2): listed by NicheNet v1; predicted
- S1pr1 (Sphingosine 1-phosphate receptor 1): listed by NicheNet v1; predicted
- S1pr2 (Sphingosine 1-phosphate receptor 2): listed by NicheNet v1; predicted
- S1pr3 (Sphingosine 1-phosphate receptor 3): listed by NicheNet v1; predicted
- S1pr4 (Sphingosine 1-phosphate receptor 4): listed by NicheNet v1; predicted
- S1pr5 (Sphingosine 1-phosphate receptor 5): listed by NicheNet v1; predicted
- Sstr1 (Somatostatin receptor type 1): listed by NicheNet v1; predicted
- Sstr2 (Somatostatin receptor type 2): listed by NicheNet v1; predicted
- Sstr3 (Somatostatin receptor type 3): listed by NicheNet v1; predicted
- Sstr4 (Somatostatin receptor type 4): listed by NicheNet v1; predicted
- Sstr5 (Somatostatin receptor type 5): listed by NicheNet v1; predicted
- Sucnr1 (Succinate receptor 1): listed by NicheNet v1; predicted
- Tas2r108: listed by NicheNet v1; predicted
- Tas2r114 (Taste receptor type 2 member 114): listed by NicheNet v1; predicted
- Tas2r118: listed by NicheNet v1; predicted
- Tas2r119 (Taste receptor type 2 member 119): listed by NicheNet v1; predicted
- Tas2r120 (Taste receptor type 2 member 120): listed by NicheNet v1; predicted
- Tas2r121: listed by NicheNet v1; predicted
- Tas2r126: listed by NicheNet v1; predicted
- Tas2r130: listed by NicheNet v1; predicted
- Tas2r135 (Taste receptor type 2 member 135): listed by NicheNet v1; predicted
- Tas2r136 (Taste receptor type 2 member 136): listed by NicheNet v1; predicted
- Tas2r137: listed by NicheNet v1; predicted
- Tas2r138: listed by NicheNet v1; predicted
- Tas2r139: listed by NicheNet v1; predicted
- Tas2r140 (Taste receptor type 2 member 140): listed by NicheNet v1; predicted
- Tas2r144: listed by NicheNet v1; predicted